A drug group

## Class
- Neuropsychiatric agent
- DG01472  Dopamine agonist

This drug group is Dopamine D4-receptor agonist.
KEGG drug group DG01470

## Members
- Dopamine
- D07870  Dopamine (INN)
- D00633  Dopamine hydrochloride (JP18/USP)  <JP/US>
- Dopexamine
- D03891  Dopexamine (USAN/INN)
- D03892  Dopexamine hydrochloride (USAN)
- D00059  Levodopa (JP18/USP/INN)  <JP/US>
- Pramipexole
- D05575  Pramipexole (USAN/INN)
- D00559  Pramipexole dihydrochloride (USP); Pramipexole hydrochloride hydrate (JAN)  <JP/US>
